IP3 (inositol 1,4,5-trisphosphate)
Signalling relations curated in SPIKE. Organism: Homo sapiens.

- Upstream: PLC activates (+) IP3 [Wang 2003, PMID 12791979]
- Downstream: IP3 activates (+) Ca_2+ [Lamers 1993, PMID 8400019]